Organism: Clostridium novyi NT
Source: RegPrecise 3
Regulator type: Transcription factor
Regulation mode: repressor
Size: 22 genes in 9 operons
Method: comparative genomics reconstruction; positions are relative to the first gene's start codon

Regulated operons:
- pflD-pflC. Site: TAGATAAATAATTAACAT at -198 (score 5.4). Genes: pflD (NT01CX_0385): Pyruvate formate-lyase (EC 2.3.1.54); pflC (NT01CX_0384): Pyruvate formate-lyase activating enzyme (EC 1.97.1.4).
- bdh. Site: TTGTTAATAAAATAACAA at -61 (score 5.7). Genes: bdh (NT01CX_0468): NADPH-dependent butanol dehydrogenase (EC 1.1.1.-) / Butyraldehyde dehydrogenase.
- ctfA-ctfB. Site: ATGACAAAAATTTAACAA at -90 (score 5.4). Genes: ctfA (NT01CX_0278): Butyrate-acetoacetate CoA-transferase subunit A (EC 2.8.3.9); ctfB (NT01CX_0277): Butyrate-acetoacetate CoA-transferase subunit B (EC 2.8.3.9).
- bcd-etfB-etfA. Site: GTGTTTTTTTTTTAACAA at -114 (score 4.7). Genes: bcd (NT01CX_2324): Butyryl-CoA dehydrogenase (EC 1.3.99.2); etfB (NT01CX_2323): Electron transfer flavoprotein, beta subunit; etfA (NT01CX_2322): Electron transfer flavoprotein, alpha subunit.
- crt-bcd-etfB-etfA-hbd. Site: TTGTTACTATATTAACAA at -69 (score 5.2). Genes: crt (NT01CX_0474): 3-hydroxybutyryl-CoA dehydratase (EC 4.2.1.55); bcd (NT01CX_0473): Butyryl-CoA dehydrogenase (EC 1.3.99.2); etfB (NT01CX_0472): Electron transfer flavoprotein, beta subunit; etfA (NT01CX_0471): Electron transfer flavoprotein, alpha subunit; hbd (NT01CX_0470): 3-hydroxybutyryl-CoA dehydrogenase (EC 1.1.1.157).
- hbd-thl. Sites: ATGATATATATTTAACAA at -233 (score 5.4); AAGTTAAAAAATTAACAA at -46 (score 5.6). Genes: hbd (NT01CX_0604): 3-hydroxybutyryl-CoA dehydrogenase (EC 1.1.1.157); thl (NT01CX_0603): 3-ketoacyl-CoA thiolase (EC 2.3.1.16) @ Acetyl-CoA acetyltransferase (EC 2.3.1.9).
- hyd. Site: ATGTTACATATTTAACAA at -97 (score 5.3). Genes: hyd (NT01CX_0464): Periplasmic [Fe] hydrogenase (EC 1.12.7.2).
- COG1115-noxE-PF04143. Site: TTGAGAGAAATTTAACAA at -30 (score 5). Genes: COG1115 (NT01CX_0309): Putative amino-acid transport protein; noxE (NT01CX_0308): NADH oxidase (EC 1.6.99.3); PF04143 (NT01CX_0307): Protein of unknown function DUF395, YeeE/YedE.
- etfB-etfA-glcD. Site: TTGAAAAATATATAACAA at -70 (score 5.2). Genes: etfB (NT01CX_1610): Electron transfer flavoprotein, beta subunit; etfA (NT01CX_1611): Electron transfer flavoprotein, alpha subunit; glcD (NT01CX_1612): Glycolate oxidase (EC 1.1.99.14), FAD/FMN-containing.

Regulon: Rex regulon
Biological process: Energy metabolism
Effector: NADH
Regulator family: Rex
Regulator locus tag: NT01CX_0475
Regulog: Rex - Clostridia-1
